Melengestrol Acetate
Gallus gallus, Comparative Toxicogenomics Database, MeSH D008552

Interactions in context:
- Melengestrol Acetate inhibits the reaction [[6-fluorotestosterone co-treated with Norgestrel] binds to and results in increased activity of AR protein] (PMID 33049310)
- Melengestrol Acetate binds to and results in decreased activity of ESR1 protein (PMID 33049310)
